TREM2 (triggering receptor expressed on myeloid cells 2)
Homo sapiens, CollecTRI2

Regulator class: other regulator or complex
Content: signed links from curated resources and from text mining of abstracts (ExTRI2); counts in brackets are statements of an increase or a decrease

Activated targets (8):
- APOC1 (apolipoprotein C1): GOA; PMID 32514138
- APOE (apolipoprotein E): GOA
- CST7 (cystatin F): GOA
- FABP5 (fatty acid binding protein 5): GOA; PMID 32514138
- IL1A (interleukin 1 alpha): GOA
- IL1B (interleukin 1 beta): GOA
- LIPA (lipase A, lysosomal acid type): GOA; PMID 32514138
- TNF (tumor necrosis factor): GOA

Targets with no sign in the literature, given a positive sign by the database's default rules (3):
- ARG1 (arginase 1): GOA; PMID 29518356
- CCL3 (C-C motif chemokine ligand 3): GOA; PMID 29518356
- IL6 (interleukin 6): GOA; PMID 29518356
